Imgatuzumab (USAN/INN)
KEGG drug D10439

Properties:
* Formula: C6434H9942N1718O2016S44
* Exact mass: 144937.5966
* Mol weight: 145027.03
* Type: Peptide Monoclonal antibody
* Sequence: (Heavy chain) QVQLVQSGAE VKKPGSSVKV SCKASGFTFT DYKIHWVRQA PGQGLEWMGY FNPNSGYSTY AQKFQGRVTI TADKSTSTAY MELSSLRSED TAVYYCARLS PGGYYVMDAW GQGTTVTVSS ASTKGPSVFP LAPSSKSTSG GTAALGCLVK DYFPEPVTVS WNSGALTSGV HTFPAVLQSS GLYSLSSVVT VPSSSLGTQT YICNVNHKPS NTKVDKKVEP KSCDKTHTCP PCPAPELLGG PSVFLFPPKP KDTLMISRTP EVTCVVVDVS HEDPEVKFNW YVDGVEVHNA KTKPREEQYN STYRVVSVLT VLHQDWLNGK EYKCKVSNKA LPAPIEKTIS KAKGQPREPQ VYTLPPSRDE LTKNQVSLTC LVKGFYPSDI AVEWESNGQP ENNYKTTPPV LDSDGSFFLY SKLTVDKSRW QQGNVFSCSV MHEALHNHYT QKSLSLSPG (Light chain) DIQMTQSPSS LSASVGDRVT ITCRASQGIN NYLNWYQQKP GKAPKRLIYN TNNLQTGVPS RFSGSGSGTE FTLTISSLQP EDFATYYCLQ HNSFPTFGQG TKLEIKRTVA APSVFIFPPS DEQLKSGTAS VVCLLNNFYP REAKVQWKVD NALQSGNSQE SVTEQDSKDS TYSLSSTLTL SKADYEKHKV YACEVTHQGL SSPVTKSFNR GEC (Disulfide bridge: H22-H96, H147-H203, H223-L213, H229-H'229, H232-H'232, H264-H324, H370-H428, H'22-H'96, H'147-H'203, H'223-L'213, H'264-H'324, H'370-H'428, L23-L88, L133-L'193, L'23-L'88, L'133-L'193; Glycosylation site: H300, H'300)

Efficacy:
* Antineoplastic, Anti-epidermal growth factor receptor antibody

Targets:
* EGFR

Classification:
* Target-based classification of drugs > Protein kinases > Receptor tyrosine kinases (RTK) > EGFR family > EGFR

Cross-references:
* CAS: 959963-46-3
* PubChem: 172232532
